Curated chemical-gene interactions, Comparative Toxicogenomics Database
Organism: Acanthogobius hasta

The compound results in increased expression of mRNA:
- PPARG (PMID 28411055)

Interactions in context:
- the compound inhibits the reaction [Iron results in decreased expression of ACACA mRNA] (PMID 28411055)
- [Iron co-treated with the compound] results in increased expression of ACACB mRNA (PMID 28411055)
- the compound inhibits the reaction [Iron results in increased expression of CPT1A mRNA] (PMID 28411055)
- the compound inhibits the reaction [Iron results in decreased expression of FASN mRNA] (PMID 28411055)
- the compound affects the reaction [Iron affects the expression of G6PD mRNA] (PMID 28411055)
- the compound affects the reaction [Iron affects the expression of MEN mRNA] (PMID 28411055)
- the compound affects the reaction [Iron affects the expression of PPARG mRNA] (PMID 28411055)

Compound: Troglitazone (MeSH D000077288)
